Cldn1 (MGI:MGI:1276109)
GO-CAM causal activity model. Organism: Mus musculus.

Annotated activities:
- Cldn1 acts causally upstream of or within cell-cell junction organization [GO_REF:0000008]
- Cldn1 has protein binding; input Tjp1 [PMID 11689568]
- Cldn1 has protein binding; input Mpdz [PMID 11689568]
Other statements:
- Cldn1 (located in apical plasma membrane (part of luminal epithelial cell of mammary gland)) [PMID 20089884]
- Cldn1 (located in bicellular tight junction (part of epithelial cell; part of metanephros)) [PMID 16520537]
- Cldn1 (located in bicellular tight junction (part of large intestine crypt of lieberkuhn)) [PMID 22946046]
- Cldn1 (located in bicellular tight junction (part of pancreatic acinar cell; part of pancreatic duct)) [PMID 22275141]
- Cldn1 (located in bicellular tight junction (part of pancreatic duct; part of pancreatic ductal cell)) [PMID 22275141]
- Cldn1 (located in bicellular tight junction (part of skin)) [PMID 15775979]
- Cldn1 (located in bicellular tight junction) [PMID 12673830]
- Cldn1 (located in lateral plasma membrane (part of pancreas primordium; part of epithelial cell of pancreas)) [PMID 22275141]
- Cldn1 (located in plasma membrane (part of skin)) [PMID 15775979]